CellML model: Modeling the mammalian circadian clock: sensitivity analysis and multiplicity of oscillatory mechanisms

Publication: PMID 15363675

Circadian rhythms are sustained oscillations which arise spontaneously with a period of about 24 hours. They occurs in a wide range of living organisms, including cyanobacteria, plants, insects and mammals. Interestingly, these rhythms have been shown to be independent of environmental cues - for example they continue to occur even when an organism is maintained under conditions of continuous light or dark. During the past decade the molecular mechanisms underlying circadian rhythms have been intensely studied, across a range of organisms, including Drosophila, Neurospora, cyanobacteria, plants and mammals. Common to all these organisms, the molecular mechanisms underlying the circadian oscillations rely on negative feedback regulation of gene expression.
The mechanism of circadian rhythms relies on interactions between negative and positive feedback loops (as shown in the figure below). The primary function of circadian rhythms is to allow organisms to adapt to their ever changing environment, which changes periodically on a 24 hour cycle. Although circadian rhythms are endogenous and can continue in the absence of environmental cues, light can entrain the cycle and in mammals it acts by enhancing the expression of the Per gene.
In the paper described here, Leloup and Goldbeter present a deterministic mathematical model for the mammalian circadian clock. This model incorporates the regulatory effects exerted on gene expression by the PER, CRY, BMAL1, and CLOCK proteins. It also describes how the activity of these proteins is regulated post-translationally by their reversible phosphorylation and and the afore mentioned light-induced Per expression. In particular they use this model to investigate disorders of the sleep-wake cycle in humans, such as those seen in shift workers.
The complete original paper reference is cited below:
Modeling the mammalian circadian clock: sensitivity analysis and multiplicity of oscillatory mechanisms, Jean-Christophe Leloup and Albert Goldbeter, 2004, Journal of Theoretical Biology, 230, 541-562. PubMed ID: 15363675
Please note that the model is parameter senstitive. In the version of the model presented here, parameter set 4 from the original paper has been used. Oscillations can still occur in the absence of PER or in the absence of negative autoregulation by BMAL1.

Component MP
  values: vmP = 1.1 flux, kdmp = 0.01 first order rate constant, KAP = 0.7 nanomolar, KmP = 0.3 nanomolar
  d(MP)/dtime = vsP * BN^n / (KAP^n + BN^n) - (vmP * MP / (KmP + MP) + kdmp * MP)
  vsP = vstot
Component MC
  values: vmC = 1 flux, kdmc = 0.01 first order rate constant, KAC = 1 nanomolar, KmC = 0.4 nanomolar
  d(MC)/dtime = vsC * BN^n / (KAC^n + BN^n) - (vmC * MC / (KmC + MC) + kdmc * MC)
  vsC = 0.8 * vstot
Component MB
  values: vmB = 0.2 flux, kdmb = 0.01 first order rate constant, KIB = 0.8 nanomolar, KmB = 0.4 nanomolar
  d(MB)/dtime = vsB * KIB^m / (KIB^m + BN^m) - (vmB * MB / (KmB + MB) + kdmb * MB)
  vsB = 0.7 * vstot
Component PC
  d(PC)/dtime = ksP * MP + V2P * PCP / (Kdp + PCP) + k4 * PCC - (V1P * PC / (Kp + PC) + k3 * PC * CC + kdn * PC)
Component CC
  d(CC)/dtime = ksC * MC + V2C * CCP / (Kdp + CCP) + k4 * PCC - (V1C * CC / (Kp + CC) + k3 * PC * CC + kdnc * CC)
Component PCP
  d(PCP)/dtime = V1P * PC / (Kp + PC) - (V2P * PCP / (Kdp + PCP) + vdPC * PCP / (Kd + PCP) + kdn * PCP)
Component CCP
  d(CCP)/dtime = V1C * CC / (Kp + CC) - (V2C * CCP / (Kdp + CCP) + vdCC * CCP / (Kd + CCP) + kdn * CCP)
Component PCC
  d(PCC)/dtime = V2PC * PCCP / (Kdp + PCCP) + k3 * PC * CC + k2 * PCN - (V1PC * PCC / (Kp + PCC) + k4 * PCC + k1 * PCC + kdn * PCC)
Component PCN
  d(PCN)/dtime = V4PC * PCNP / (Kdp + PCNP) + k1 * PCC + k8 * IN - (V3PC * PCN / (Kp + PCN) + k2 * PCN + k7 * BN * PCN + kdn * PCN)
Component PCCP
  d(PCCP)/dtime = V1PC * PCC / (Kp + PCC) - (V2PC * PCCP / (Kdp + PCCP) + vdPCC * PCCP / (Kd + PCCP) + kdn * PCCP)
Component PCNP
  d(PCNP)/dtime = V3PC * PCN / (Kp + PCN) - (V4PC * PCNP / (Kdp + PCNP) + vdPCN * PCNP / (Kd + PCNP) + kdn * PCNP)
Component BC
  d(BC)/dtime = V2B * BCP / (Kdp + BCP) + k6 * BN + ksB * MB - (V1B * BC / (Kp + BC) + k5 * BC + kdn * BC)
Component BCP
  d(BCP)/dtime = V1B * BC / (Kp + BC) - (V2B * BCP / (Kdp + BCP) + vdBC * BCP / (Kd + BCP) + kdn * BCP)
Component BN
  d(BN)/dtime = V4B * BNP / (Kdp + BNP) + k5 * BC + k8 * IN - (V3B * BN / (Kp + BN) + k6 * BN + k7 * BN * PCN + kdn * BN)
Component BNP
  d(BNP)/dtime = V3B * BN / (Kp + BN) - (V4B * BNP / (Kdp + BNP) + vdBN * BNP / (Kd + BNP) + kdn * BNP)
Component IN
  d(IN)/dtime = k7 * BN * PCN - (k8 * IN + vdIN * IN / (Kd + IN) + kdn * IN)
Component model_parameters
  values: k1 = 0.8 first order rate constant, k2 = 0.2 first order rate constant, k3 = 0.8 second order rate constant, k4 = 0.2 first order rate constant, k5 = 0.4 first order rate constant, k6 = 0.2 first order rate constant, k7 = 0.5 second order rate constant, k8 = 0.1 first order rate constant, kdnc = 0.01 first order rate constant, kdn = 0.01 first order rate constant, kstot = 1 first order rate constant, m = 4, n = 4, vstot = 1 flux, Kd = 0.3 nanomolar, Kdp = 0.3 nanomolar, Kp = 0.1 nanomolar, Vphos = 0.6 flux, V1B = 1 flux, V1C = 0.6 flux, V2B = 0.1 flux, V2C = 0.1 flux, V2P = 0.3 flux, V2PC = 0.1 flux, V3B = 1 flux, V4B = 0.2 flux, V4PC = 0.1 flux, vdBC = 1 flux, vdBN = 0.5 flux, vdCC = 0.7 flux, vdIN = 0.8 flux, vdPC = 0.7 flux, vdPCC = 1 flux, vdPCN = 1 flux
  ksB = kstot
  ksC = kstot
  ksP = 0.5 * kstot
  V1P = Vphos
  V1PC = Vphos
  V3PC = Vphos